Regulator: VEGFA (vascular endothelial growth factor A) (part 3 of 3)
Species: Homo sapiens
Database: CollecTRI2
Regulator class: candidate transcription cofactor
Content: signed links from curated resources and from text mining of abstracts (ExTRI2); counts in brackets are statements of an increase or a decrease

Activated targets, continued:
- TNFRSF1A: ExTRI2 (2 up, 0 down); PMID 11773040, 30659163
- TNFSF11: ExTRI2 (13 up, 0 down); PMID 25894998, 20066901, 21475817, 16814378, 27338367, 29174801, 29149180, 26926024
- TNFSF14: ExTRI2 (2 up, 0 down); PMID 19128255
- TNNI3: ExTRI2 (2 up, 0 down); PMID 16699073, 37573608
- TOMM70: ExTRI2; PMID 18524868
- TOP2A: ExTRI2; PMID 17649713
- TOX: ExTRI2; PMID 31704735
- TRIB3: ExTRI2; PMID 18451308
- TRPA1: ExTRI2; PMID 35077502
- TRPC3: ExTRI2; PMID 18602918
- TRPC6: ExTRI2; PMID 21868397, 29643035, 19394138
- TSC2: ExTRI2 (2 up, 0 down); PMID 25086206, 26555156
- TSLP: ExTRI2; PMID 28925057
- TSPAN12: ExTRI2; PMID 32086377
- TUBB3: ExTRI2; PMID 23364970
- TUG1: ExTRI2; PMID 34411571
- TWIST1: ExTRI2 (2 up, 0 down); PMID 32095072, 26010887
- TXK: ExTRI2 (2 up, 0 down); PMID 14581348, 14724572
- TXN: ExTRI2; PMID 17082486
- TYMP: ExTRI2 (2 up, 1 down); PMID 30151975, 20414463, 25805644
- UBE2M: ExTRI2; PMID 32266102
- UBP1: ExTRI2; PMID 36889372
- UBR1: ExTRI2; PMID 25959931
- UCP1: ExTRI2 (2 up, 0 down); PMID 24944907, 30194505, 22451920
- UNC5B: ExTRI2; PMID 21224470
- VASH1 (vasohibin 1): ExTRI2 (9 up, 1 down); PMID 4055955, 20035291, 31757187, 22826464, 33052495, 33710778, 24444468, 30623077 and 3 more
- VASH2: ExTRI2; PMID 16528006
- VASP: ExTRI2 (4 up, 0 down); PMID 12397215, 24349042, 20599605
- VAV2: ExTRI2; PMID 17686471
- VCAM1: ExTRI2 (46 up, 1 down); PMID 15637298, 16980307, 25679991, 28931763, 24966171, 16990600, 24560667, 19106103 and 25 more
- VDR: ExTRI2; PMID 31396585
- VEGFC (vascular endothelial growth factor C): ExTRI2 (9 up, 2 down); PMID 16687456, 10594750, 23112566, 24333721, 18080866, 33564620, 29944851, 12594815 and 5 more
- VIM: ExTRI2 (6 up, 2 down); PMID 21986574, 27388959, 30945361, 35949600, 20811684, 30483126, 20006606, 32095072
- VWF: ExTRI2 (37 up, 1 down); PMID 25886574, 21222501, 12703962, 30904629, 20879833, 29611116, 22095559, 18266967 and 29 more
- WFDC2: ExTRI2; PMID 24389815
- XBP1: ExTRI2 (2 up, 2 down); PMID 36246978, 30091538, 33789142, 30828041
- XIAP: ExTRI2 (4 up, 0 down); PMID 26518240, 10544009, 18948573, 15703780
- YAP1: ExTRI2 (4 up, 0 down); PMID 30327408, 34055807, 28867486, 29535383
- YWHAG: ExTRI2; PMID 32190292
- ZFP36: ExTRI2; PMID 36246978, 38157296
- ZHX2: ExTRI2 (4 up, 0 down); PMID 24977625, 12843393, 19002109, 10327068
- ZNF124: ExTRI2 (2 up, 0 down); PMID 10667597
- ZNF580: ExTRI2; PMID 35019381

Repressed targets (214):
- ABCB1: ExTRI2 (3 up, 6 down); PMID 23293323, 31190861, 20628400, 24903015, 18414651
- ABCB4: ExTRI2 (1 up, 2 down); PMID 20107068, 32649934
- ABCC4: ExTRI2; PMID 20804728
- ABCC8 (ATP binding cassette subfamily C member 8): ExTRI2; PMID 27062778
- ACAN: ExTRI2 (0 up, 5 down); PMID 22045519, 29488610, 20332636, 35179989, 36330643
- ACHE: ExTRI2 (1 up, 1 down); PMID 22232015, 14511050
- ACP1: ExTRI2; PMID 22854047
- ACTA1: ExTRI2 (2 up, 2 down); PMID 21986574, 29721663, 22490917, 35231032, 32095072
- ADIPOR1: ExTRI2; PMID 26160610
- ADM: ExTRI2 (1 up, 1 down); PMID 17113911, 21784979
- AGTR2: ExTRI2; PMID 12657576
- AKAP12: ExTRI2 (1 up, 1 down); PMID 36110213
- ANGPTL4: ExTRI2; PMID 35653189, 22086875, 28832635
- APOM: ExTRI2 (1 up, 3 down); PMID 22877565, 35032522
- APP: ExTRI2 (0 up, 5 down); PMID 20430442, 19589380, 29527475, 32083964, 29702127
- ARHGAP10: ExTRI2; PMID 31445707
- ARHGAP32: ExTRI2; PMID 29717062
- ATF3: ExTRI2 (1 up, 2 down); PMID 23583762, 18451308
- ATF6: ExTRI2 (0 up, 3 down); PMID 30091538
- AXIN2: ExTRI2; PMID 28320874
- BACE1: ExTRI2 (0 up, 2 down); PMID 29702127
- BAX: ExTRI2 (3 up, 9 down); PMID 12023390, 16277841, 29248560, 24998155, 20562294, 28238531, 17079204, 20137818 and 9 more
- BCL2L11: ExTRI2; PMID 21646395
- BMP4: ExTRI2; PMID 23775568
- BNIP3 (BCL2 interacting protein 3): ExTRI2 (1 up, 1 down); PMID 21318419, 24347168
- BTG1: ExTRI2; PMID 30835506
- C3: ExTRI2; PMID 33875685
- CA12: ExTRI2; PMID 26762407
- CALM2: ExTRI2; PMID 36403190
- CALM3: ExTRI2; PMID 27278471
- CASP12: ExTRI2; PMID 31037902
- CASP3 (caspase 3): ExTRI2 (5 up, 23 down); PMID 18328626, 20430442, 16095117, 19191155, 31037902, 19048366, 29248560, 32570235 and 21 more
- CASP7: ExTRI2; PMID 37786736
- CASP8: ExTRI2; PMID 15184502, 18269875
- CASP9 (caspase 9): ExTRI2 (1 up, 1 down); PMID 30093937, 30949132
- CD14: ExTRI2; PMID 17275844, 15569531
- CD1A: ExTRI2 (0 up, 2 down); PMID 15569531, 11211940
- CD40: ExTRI2 (1 up, 1 down); PMID 37958563, 27815442
- CD44: ExTRI2 (2 up, 2 down); PMID 30945361, 8648247, 33543833, 9242547
- CD80: ExTRI2 (1 up, 5 down); PMID 22125641, 15569531, 25975204, 14666382, 30211113, 22592077
- CD83: ExTRI2 (0 up, 3 down); PMID 25975204, 15569531, 11211940
- CD86: ExTRI2 (2 up, 6 down); PMID 29730556, 30211113, 25975204, 14666382, 36546420, 27815442, 19277038, 25559853
- CDH1 (cadherin 1): ExTRI2 (4 up, 9 down); PMID 20878349, 37435016, 30945361, 21986574, 11509135, 33986854, 18554584, 30483126 and 4 more
- CDK5: ExTRI2; PMID 37280283
- CDKN1A: ExTRI2 (4 up, 6 down); PMID 28963481, 9160882, 31266813, 15351862, 22895814, 25434554, 19139726, 20406854 and 1 more
- CDKN1B: ExTRI2 (1 up, 6 down); PMID 17245131, 12909331, 25434554, 14656735, 26893674, 20064707, 15351862
- CDKN2A: ExTRI2 (1 up, 1 down); PMID 9160882, 15765121
- CEBPB: ExTRI2; PMID 16134000
- CHI3L1: ExTRI2 (0 up, 2 down); PMID 27648712, 21385870, 24878721
- CHKA: ExTRI2; PMID 35745832
- CLDN1: ExTRI2 (0 up, 2 down); PMID 23206462, 36652443
- CLDN5: ExTRI2 (7 up, 27 down); PMID 19174516, 18006538, 28966265, 22579791, 29182025, 21398042, 27733124, 31715125 and 20 more
- CLPP: ExTRI2; PMID 35372029
- CNTF: ExTRI2; PMID 27531356
- CRH: ExTRI2; PMID 17615151
- CSF2: ExTRI2 (0 up, 2 down); PMID 31932754
- CST3: ExTRI2 (0 up, 2 down); PMID 30571388
- CTSB: ExTRI2; PMID 16095117
- CTSK: ExTRI2; PMID 33632010
- CX3CL1: ExTRI2 (1 up, 3 down); PMID 32980177, 28691930, 29367702
- CXCL11 (C-X-C motif chemokine ligand 11): ExTRI2; PMID 25361735
- CXCL3: ExTRI2; PMID 37280283
- CXCL6: ExTRI2; PMID 19826039, 20124479
- DCN: ExTRI2; PMID 19087268, 33924197
- DCTN6: ExTRI2 (2 up, 4 down); PMID 26209534, 17245131, 12909331, 9160882, 20406854, 20064707
- DFFB: ExTRI2; PMID 17904528
- DIRAS3: ExTRI2; PMID 24135786
- DRD5: ExTRI2; PMID 35372029
- ENG: ExTRI2 (3 up, 7 down); PMID 27456002, 24510304, 35409247, 28832978, 28465443, 21626419, 17334712, 22496856 and 5 more
- EPHB4: ExTRI2 (1 up, 5 down); PMID 23394931, 18836096, 16951162, 18671974, 29643120
- ERBB2: ExTRI2 (3 up, 3 down); PMID 25412937, 26893674, 16538542, 24158524, 17236587, 19029832, 14519649
- EZR: ExTRI2 (1 up, 3 down); PMID 25597268, 22222493, 26026587
- FAS: ExTRI2 (0 up, 2 down); PMID 17174268, 16528471
- FASLG: ExTRI2 (1 up, 5 down); PMID 15073283, 24793239, 37693290
- FBLN5 (fibulin 5): ExTRI2; PMID 15231070
- FDPS: ExTRI2; PMID 15099290
- FGB: ExTRI2; PMID 29117316
- FGF1: ExTRI2 (1 up, 1 down); PMID 14519649, 12062186
- FOXA2: ExTRI2 (0 up, 4 down); PMID 22877565
- FOXG1: ExTRI2 (2 up, 1 down); PMID 26212250
- FSD1: ExTRI2; PMID 24043765, 35119030
- FSHB: ExTRI2; PMID 26208097
- FSTL1: ExTRI2; PMID 33714952
- FUS: ExTRI2 (0 up, 2 down); PMID 34307380, 28163215
- G6PD: ExTRI2 (1 up, 1 down); PMID 31585507, 19359662
- GAP43: ExTRI2; PMID 37244975
- GATA1: ExTRI2; PMID 20554972
- GDNF: ExTRI2 (1 up, 1 down); PMID 17574749, 27167204
- GLB1: ExTRI2; PMID 9160882
- GPT: ExTRI2; PMID 17784864
- HAVCR2: ExTRI2 (1 up, 1 down); PMID 32647635, 29776963
- HDAC3: ExTRI2; PMID 24286308
- HHIP: ExTRI2; PMID 28963460
- HIBCH: ExTRI2; PMID 31409769
- HOXC13: ExTRI2 (2 up, 1 down); PMID 29842876
- HSPA1B: ExTRI2 (1 up, 1 down); PMID 25860916, 28187520
- IFNG: ExTRI2 (4 up, 6 down); PMID 27808086, 23895055, 15034080, 19919523, 36389685, 20008289, 26392042, 23685791 and 3 more
- IGF1R: ExTRI2 (0 up, 2 down); PMID 22777769
- IGFBP3: ExTRI2 (1 up, 6 down); PMID 20360594, 15790460, 14599874, 27130369
- IL12B: ExTRI2; PMID 17071499
- IL13: ExTRI2 (1 up, 1 down); PMID 19919523, 37021528
- IL17A (interleukin 17A): ExTRI2; PMID 26671547
- IL18: ExTRI2 (2 up, 3 down); PMID 24515951, 16368150, 33921543, 14562757, 14729638
- IL1RN (interleukin 1 receptor antagonist): ExTRI2; PMID 14562757
- IL2: ExTRI2 (1 up, 1 down); PMID 36653624, 18202762
- IL33: ExTRI2 (2 up, 2 down); PMID 30973786, 18787100, 37554292, 30592496, 29921553
- IL4: ExTRI2 (0 up, 2 down); PMID 20588005
- INPP5D: ExTRI2; PMID 26539029
- IRF1: ExTRI2; PMID 25361735
- IRS2: ExTRI2; PMID 33623407
- IRX3 (iroquois homeobox 3): ExTRI2 (1 up, 1 down); PMID 25512384
- ISYNA1 (inositol-3-phosphate synthase 1): ExTRI2 (1 up, 1 down); PMID 28243353, 27297262
- ITGAX (integrin subunit alpha X): ExTRI2; PMID 29730556
- ITGB8: ExTRI2; PMID 27352867
- KCNJ10: ExTRI2 (1 up, 1 down); PMID 22116547, 33865457, 26607807
- KCNJ15: ExTRI2 (0 up, 2 down); PMID 35740973
- KCNJ2: ExTRI2 (0 up, 2 down); PMID 34425102
- KCNK18 (potassium two pore domain channel subfamily K member 18): ExTRI2; PMID 30327410
- KLRK1 (killer cell lectin like receptor K1): ExTRI2; PMID 28887642
- LCN2: ExTRI2; PMID 32304694, 33103481, 35620307
- LIPG: ExTRI2 (0 up, 2 down); PMID 23102786
- LMNA: ExTRI2 (0 up, 2 down); PMID 25597268
- LMX1A: ExTRI2; PMID 24194952
- LPL: ExTRI2 (1 up, 2 down); PMID 23756254, 26588326
- LRIG2: ExTRI2; PMID 28943909
- LTBP1: ExTRI2 (0 up, 2 down); PMID 16100456
- MAP1LC3B: ExTRI2 (1 up, 1 down); PMID 30682194, 32360415
- MAP3K5: ExTRI2; PMID 22089532
- MAPK9 (mitogen-activated protein kinase 9): ExTRI2 (1 up, 1 down); PMID 23549281, 10066377
- MEF2A: ExTRI2; PMID 19655095
- MET: ExTRI2 (3 up, 7 down); PMID 23576559, 31171735, 25647613, 29532881, 22585992, 25692621, 11118060, 34180036 and 2 more
- MFSD11: ExTRI2; PMID 12539574
- MIR101-1: ExTRI2; PMID 21297974
- MIR126: ExTRI2; PMID 30120860, 21249429
- MIR144: ExTRI2 (0 up, 2 down); PMID 26566625
- MIR200B: ExTRI2 (0 up, 2 down); PMID 25301739
- MIR26A1: ExTRI2; PMID 28602162
- MIR30B: ExTRI2 (0 up, 2 down); PMID 28977001
- MRC1: ExTRI2 (1 up, 1 down); PMID 36546420, 32151175
- MYH7: ExTRI2; PMID 26586774
- NECTIN2: ExTRI2 (0 up, 4 down); PMID 30843637, 23465821
- NF1: ExTRI2; PMID 29847659
- NID1 (nidogen 1): ExTRI2; PMID 24280453
- NOTCH2 (notch receptor 2): ExTRI2 (1 up, 1 down); PMID 28260032, 25977369
- NPHS1: ExTRI2 (4 up, 6 down); PMID 24759991, 16641924, 12538598, 16988063, 20006922, 21451433, 17570945, 25474224 and 2 more
- NPPA (natriuretic peptide A): ExTRI2 (0 up, 2 down); PMID 26586774, 29678849
- NPPB: ExTRI2 (1 up, 1 down); PMID 26586774, 26248134
- NPPC: ExTRI2; PMID 9476535
- NPY2R: ExTRI2; PMID 35902640
- NR2F2: GOA
- NRG1: ExTRI2 (3 up, 1 down); PMID 29545886, 35625715
- NT5E (5'-nucleotidase ecto): ExTRI2; PMID 27297899
- NTF3: ExTRI2 (1 up, 1 down); PMID 29386650, 31899965
- NTN1: ExTRI2 (0 up, 2 down); PMID 34058994, 34988192
- OCLN: ExTRI2 (7 up, 26 down); PMID 19174516, 26221892, 11123261, 21617913, 21398042, 31288745, 19536074, 19125584 and 23 more
- OLIG2: ExTRI2 (0 up, 2 down); PMID 29681511, 26603138
- OPTC: ExTRI2 (0 up, 5 down); PMID 22534113, 22336068
- ORM1: ExTRI2; PMID 25264156
- PDGFC: ExTRI2 (0 up, 2 down); PMID 19111878, 19111874
- PIGF: ExTRI2 (2 up, 1 down); PMID 25124978, 34735690
- PIM1: ExTRI2; PMID 29084916
- PML: ExTRI2; PMID 25306620
- POSTN: ExTRI2; PMID 27307601
- POU5F1: ExTRI2; PMID 18729794, 18273622
- PPARA: ExTRI2 (0 up, 2 down); PMID 29142602
- PPIG: ExTRI2 (1 up, 1 down); PMID 18787075, 21247763
- PRKCD: ExTRI2 (1 up, 2 down); PMID 10436167, 18752579
- PRNP: ExTRI2; PMID 29959417
- PROK2: ExTRI2; PMID 24842548, 27256991
- PROM1: ExTRI2 (1 up, 1 down); PMID 27832863, 26866938
- PTAFR: ExTRI2; PMID 37693290
- PTN: ExTRI2 (0 up, 2 down); PMID 26924457
- PTPN6: ExTRI2 (1 up, 2 down); PMID 15797259, 29074590, 15893190
- RAB17: ExTRI2; PMID 31841274
- RAC2 (Rac family small GTPase 2): ExTRI2; PMID 35368753
- RASA1: ExTRI2; PMID 24084735
- RASSF1: ExTRI2 (1 up, 1 down); PMID 30045022
- RB1: ExTRI2; PMID 35013693
- RMST: ExTRI2; PMID 34744768
- RUNX1: ExTRI2 (1 up, 1 down); PMID 33135824, 31635436
- SELL: ExTRI2; PMID 14968118
- SEMA3A (semaphorin 3A): ExTRI2 (1 up, 1 down); PMID 26323572, 23585849, 14656993, 11821955
- SERPINB5: ExTRI2; PMID 28376551
- SIRT6: ExTRI2; PMID 25658474
- SLTM: ExTRI2 (3 up, 6 down); PMID 31171735, 25806180, 29712569, 25242168, 11118060, 27904650, 30026382, 27922668 and 1 more
- SMAD3: ExTRI2 (0 up, 2 down); PMID 23588932
- SMAD7: ExTRI2 (1 up, 1 down); PMID 20006606, 31515487
- SMPD1: ExTRI2 (1 up, 2 down); PMID 27702691, 29507692, 20808818
- SNCG (synuclein gamma): ExTRI2; PMID 34221232
- SOX9: ExTRI2 (1 up, 1 down); PMID 35054949, 29042436
- SPRED1: ExTRI2 (1 up, 2 down); PMID 32364067, 18987025, 34137496, 24977625
- STAT1: ExTRI2; PMID 18494554
- SYNPO: ExTRI2 (1 up, 1 down); PMID 21451433
- TARDBP: ExTRI2 (0 up, 2 down); PMID 28163215
- TBC1D16: ExTRI2; PMID 29962380
- TGFB2: ExTRI2, GOA (0 up, 2 down); PMID 27531356
- TIMP1: ExTRI2 (5 up, 6 down); PMID 14991903, 12761886, 22211169, 9473407, 34680173, 38103125, 11193216, 9495249 and 3 more
- TIMP2: ExTRI2 (1 up, 4 down); PMID 14991903, 9473407, 22574599, 12761886
- TJP1 (tight junction protein 1): ExTRI2 (6 up, 16 down); PMID 11749074, 22207048, 26221892, 11123261, 15814533, 36769168, 27733124, 21617913 and 17 more
- TJP2: ExTRI2 (0 up, 5 down); PMID 22207048, 19536074, 19148554, 27648126, 14755541, 26846344
- TLR2: ExTRI2; PMID 20588005
- TLR4: ExTRI2 (0 up, 2 down); PMID 20588005
- TNFSF15 (TNF superfamily member 15): ExTRI2 (1 up, 5 down); PMID 28097093, 22210436, 26936681, 24141405
- TNMD: ExTRI2; PMID 37906574
- TNS4 (tensin 4): ExTRI2; PMID 32732965
- TP53: ExTRI2 (4 up, 9 down); PMID 12023390, 34216644, 27708244, 27212231, 17079204, 37245256, 31760171, 16432214 and 7 more
- TRPC1: ExTRI2; PMID 20966350
- TRPV1: ExTRI2 (4 up, 3 down); PMID 36635947, 30523230, 30483120, 29466323, 30524369, 23249422
- TSC1: ExTRI2; PMID 30113440
- TVP23B: ExTRI2; PMID 25221423
- VEGFB: ExTRI2 (2 up, 2 down); PMID 33564620, 29944851, 33358860, 16407796, 30949132, 32279102
- VEGFD: ExTRI2 (2 up, 3 down); PMID 16533777, 33564620, 37686121, 16407796, 28097087
- XRCC6 (X-ray repair cross complementing 6): ExTRI2; PMID 19247369
- ZNF652: ExTRI2 (1 up, 1 down); PMID 28963481

Targets with no sign in the literature, given a positive sign by the database's default rules (163):
- ABCG2 (ATP binding cassette subfamily G member 2 (JR blood group)): ExTRI2; PMID 36326988
- ACTB: ExTRI2; PMID 21613803
- ADAMTS2 (ADAM metallopeptidase with thrombospondin type 1 motif 2): ExTRI2; PMID 33563616
- ADIPOQ: ExTRI2; PMID 29804241
- ADORA2A: ExTRI2; PMID 26395122
- AIFM1: ExTRI2; PMID 27309355
- AKIRIN2: ExTRI2; PMID 30886152
- AKT1S1: ExTRI2; PMID 21886838
- ALDH3A1: ExTRI2; PMID 35032522
- AMH: ExTRI2; PMID 27109000
- AMOT: ExTRI2; PMID 22496856
- APEX1: ExTRI2; PMID 22122463
- APOE: ExTRI2; PMID 35027571
- ARAF: ExTRI2; PMID 28097087
- ARHGAP17 (Rho GTPase activating protein 17): ExTRI2; PMID 29971782
- ARHGEF2: ExTRI2; PMID 23253477
- ATCAY: ExTRI2; PMID 34665379
- ATF4: ExTRI2; PMID 36246978
- AURKB: ExTRI2; PMID 34870494
- B3GLCT: ExTRI2; PMID 35027571
- BDKRB2: ExTRI2; PMID 15086970
- BRCA1: ExTRI2; PMID 36246978
- BTC (betacellulin): ExTRI2; PMID 22788671
- BTG2: ExTRI2; PMID 17275844
- CALCA: ExTRI2; PMID 28874973
- CAPN1: ExTRI2; PMID 16816119
- CASP1: ExTRI2; PMID 34970353
- CCNE2: ExTRI2; PMID 38049938
- CCR1: ExTRI2; PMID 20124479
- CMIP: ExTRI2; PMID 24067439
- COL4A5: ExTRI2; PMID 31277135
- COL6A1: ExTRI2; PMID 33970702
- CRIP2: ExTRI2; PMID 26934316
- CTSS: ExTRI2; PMID 23843451
- CYP2B6: ExTRI2; PMID 36100353
- DMBT1 (deleted in malignant brain tumors 1): ExTRI2; PMID 25885541
- DRD2: ExTRI2; PMID 35593650
- ELAVL2: ExTRI2; PMID 36124139
- EP300: ExTRI2; PMID 36246978
- ESR1: ExTRI2; PMID 36246978, 34870494
- ESR2: ExTRI2; PMID 16455052
- ETV6 (ETS variant transcription factor 6): ExTRI2; PMID 9891517
- FERMT2: ExTRI2; PMID 37480504
- FGD5: ExTRI2; PMID 30232381, 37725680
- FGFR3: ExTRI2; PMID 22893791
- FNDC1: ExTRI2; PMID 26826188
- FOXM1: ExTRI2; PMID 32240596
- GADD45A: ExTRI2; PMID 17275844
- GAPDH: ExTRI2; PMID 9408883, 27602585
- GCLM: ExTRI2; PMID 37882882
- GDF15: ExTRI2; PMID 35549472
- GMCL1: ExTRI2; PMID 32880140
- GNRH1: ExTRI2; PMID 21828096
- GPI: ExTRI2; PMID 16126909
- GRB2: ExTRI2; PMID 30977010
- GRIA1: ExTRI2; PMID 28214854
- HAVCR1: ExTRI2; PMID 35620307
- HDAC2: ExTRI2; PMID 36246978
- HDAC7: ExTRI2; PMID 31721359
- HDAC9: ExTRI2; PMID 21520063
- HGS: ExTRI2; PMID 17004325
- HIP1: ExTRI2; PMID 29332336
- HIPK2: ExTRI2; PMID 34870494
- HMGA2: ExTRI2; PMID 36226722
- HRNR: ExTRI2; PMID 35032522
- HSP90B1: ExTRI2; PMID 35032522
- HTRA1: ExTRI2; PMID 35027571, 28637435
- IER3 (immediate early response 3): ExTRI2; PMID 35027571
- IFNGR1: ExTRI2; PMID 28418194
- IGFBP2: ExTRI2; PMID 22571677
- IGKV1-27: ExTRI2; PMID 26875609
- IL26: ExTRI2; PMID 31741855
- ISG15: ExTRI2; PMID 26395122
- JUP: ExTRI2; PMID 26846344
- KAT2A: ExTRI2; PMID 35733790
- KCNMA1: ExTRI2; PMID 30054556
- KDM1A: ExTRI2; PMID 38195382
- KDM2B: ExTRI2; PMID 35306360
- KITLG: ExTRI2; PMID 31434705
- KL: ExTRI2; PMID 22836100
- KLHL20: ExTRI2; PMID 17395875
- LAMA1: ExTRI2; PMID 33563616
- LIPC: ExTRI2; PMID 35027571
- MECP2 (methyl-CpG binding protein 2): ExTRI2; PMID 22819795
- METTL3: ExTRI2; PMID 37056933
- MIAT: ExTRI2; PMID 30782069
- MIR1246: ExTRI2; PMID 30782069
- MIR206: ExTRI2; PMID 35119030, 29936177, 28477583
- MIR299: ExTRI2; PMID 35084431
- MIR372 (microRNA 372): ExTRI2; PMID 35119030
- MIR373: ExTRI2; PMID 35119030
- MIR377: ExTRI2; PMID 29228421
- MIR410: ExTRI2; PMID 25385479
- MIR638: ExTRI2; PMID 30988774
- MPL: ExTRI2; PMID 24043765
- MPO: ExTRI2; PMID 24142413
- MX1: ExTRI2; PMID 26395122
- MYCN: ExTRI2; PMID 27873103
- MYL2: ExTRI2; PMID 15534198
- MYL9: ExTRI2; PMID 23674601
- NAB2: ExTRI2; PMID 12427750
- NAMPT: ExTRI2; PMID 32142369
- NFATC4: ExTRI2; PMID 29253018
- NFKB1: ExTRI2; PMID 36246978
- NLRP3 (NLR family pyrin domain containing 3): ExTRI2; PMID 34970353
- NME2: ExTRI2; PMID 25147336
- NPY: ExTRI2; PMID 12717274
- NR2E3: ExTRI2; PMID 22788671
- NT5C2: ExTRI2; PMID 15166498
- ORAI3 (ORAI calcium release-activated calcium modulator 3): ExTRI2; PMID 26160956
- OTX2: ExTRI2; PMID 30054556
- P3H2: ExTRI2; PMID 33918807
- PAEP: ExTRI2; PMID 12955531
- PBRM1 (polybromo 1): ExTRI2; PMID 28723536
- PCDH12: ExTRI2; PMID 21402705
- PCSK4: ExTRI2; PMID 17275844
- PCSK9 (proprotein convertase subtilisin/kexin type 9): ExTRI2; PMID 27207972
- PDCD1LG2: ExTRI2; PMID 33620088
- PLCG2: ExTRI2; PMID 28097087
- PLEKHG5: ExTRI2; PMID 23253477
- PLXNA2: ExTRI2; PMID 31541333
- PROK1: ExTRI2; PMID 21385081
- PRPH2: ExTRI2; PMID 32579694
- PRSS22: ExTRI2; PMID 24980078
- PTEN: ExTRI2; PMID 26701969
- PTPRJ (protein tyrosine phosphatase receptor type J): ExTRI2; PMID 16114069
- RAP1GAP (RAP1 GTPase activating protein): ExTRI2; PMID 22173489
- RARRES1: ExTRI2; PMID 35032522
- RBP4: ExTRI2; PMID 35032522
- RNASE3: ExTRI2; PMID 17674348
- RPL19: ExTRI2; PMID 33884462
- S100A4: ExTRI2; PMID 25253987
- SCGB1A1: ExTRI2; PMID 15466375
- SCNN1A: ExTRI2; PMID 29179210
- SEMA3C: ExTRI2; PMID 22788671
- SEMA3E: ExTRI2; PMID 21724832
- SHC1: ExTRI2; PMID 16114069
- SLC16A8: ExTRI2; PMID 35027571
- SOCS2: ExTRI2; PMID 30054556
- SORT1: ExTRI2; PMID 26556286
- SOST: ExTRI2; PMID 20336693
- SRPK1: ExTRI2; PMID 30317225
- STAT5A: ExTRI2; PMID 30638860
- STS: ExTRI2; PMID 25889587
- TCF21: ExTRI2; PMID 19558529
- TF (transferrin): ExTRI2; PMID 19139726
- TFRC: ExTRI2; PMID 19139726
- TMEM100: ExTRI2; PMID 34315444
- TMSB10: ExTRI2; PMID 11156961
- TNFSF10: ExTRI2; PMID 23163132, 22783581
- TRBV20OR9-2: ExTRI2; PMID 36697107
- TRIB2: ExTRI2; PMID 34870494
- TSPAN8: ExTRI2; PMID 20124479
- TUBA1B: ExTRI2; PMID 18809267
- VCAN: ExTRI2; PMID 12221092
- VHL: ExTRI2; PMID 28723536
- VLDLR: ExTRI2; PMID 21757650
- WASF2: ExTRI2; PMID 29332336
- WNK1: ExTRI2; PMID 32675854
- WNT2 (Wnt family member 2): ExTRI2; PMID 30080721
- YTHDC1: ExTRI2; PMID 37428639
- ZEB1: ExTRI2; PMID 38182557
- ZFPM2: ExTRI2; PMID 21757650
